Bordbar2011_TissueSpecific-Hepatocyte_MetabolicNetwork (BioModels MODEL1111070001): Exchange and demand reactions
Organism: Homo sapiens
41 reactions.

Boundary reactions, blood, leaves the system: Acetate; Acetoacetate; L-Alanine; L-Arginine; L-Asparagine; L-Aspartate; L-Cysteine; Ethanol; D-Fructose; D-Galactose; L-Glutamine; L-Glutamate; Glycine; Glycerol; Bicarbonate; D-Lactate; L-Lactate; D-Mannose; L-Proline; Pyruvate; L-Serine; L-Tyrosine.

Boundary reactions, blood, both ways: CO2; Fe2+; H+; H2O; Sodium; Ammonium; O2; Phosphate; Sulfite.

Boundary reactions, blood, enters the system: D-Glucose; L-Histidine; L-Isoleucine; L-Leucine; L-Lysine; L-Methionine; L-Phenylalanine; L-Threonine; L-Tryptophan; L-Valine.